Pathway: D-galactose 6-phosphate degradation
Organism: Staphylococcus aureus (strain MW2)

Class: Carbohydrate metabolism

Sub-pathway: D-tagatose 6-phosphate from D-galactose 6-phosphate
Step 1 of 1: Galactose-6-phosphate isomerase subunit LacA, gene lacA (MW2121), UniProt P65252, EC 5.3.1.26
  aldehydo-D-galactose 6-phosphate = keto-D-tagatose 6-phosphate [RHEA:13033]
  Evidence for the pathway: by sequence model
Step 1 of 1: Galactose-6-phosphate isomerase subunit LacB, gene lacB (MW2120), UniProt P68797, EC 5.3.1.26
  aldehydo-D-galactose 6-phosphate = keto-D-tagatose 6-phosphate [RHEA:13033]
  Evidence for the pathway: by sequence model
